# Tumor necrosis factor superfamily
Organism: Homo sapiens
Source: HGNC, mainclass

Members (18):
1. CD40LG, CD70, EDA, FASLG, LTA, LTB, TNF, TNFSF10, TNFSF11, TNFSF12, TNFSF13, TNFSF13B, TNFSF14, TNFSF15, TNFSF18, TNFSF4, TNFSF8, TNFSF9